The Contulakin Lt (Contulakin Lt) Family (TC 8.B.36)

Transporter Classification Database family. Class 8: Accessory Factors Involved in Transport; subclass 8.B: Ribosomally synthesized protein/peptide toxins/agonists that target channels and carriers. Superfamily: Lt Conotoxin Superfamily. 3 transport systems.

8.B.36.1.1  Contulakin Lt1 of 85 aas with 1 N-terminal TMS. It acts as an agonist of neurotensin receptors and binds to the human neurotensin type 1 receptor (NTSR1)
Example: Contulakin Lt1 of Conus litteratus (Lettered cone)
Protein: Q2I2P1 - Contulakin-Lt1 - Conus litteratus (Lettered cone) - Secreted

8.B.36.1.2  Alpha-conotoxin OIVA or PrXA of 85 aas and 1 N-terminal TMS.
Example: α-Conotoxin of Conus parius
Protein: P0C8S5 - Alpha-conotoxin PrXA - Conus parius (Parian snail) - 1 TMS - Secreted

8.B.36.1.3  Contulakin-G of 76 aas and 1 N-terminal TMS. Acts as an agonist of neurotensin receptors. It binds to human neurotensin type 1 receptor (NTSR1)
Example: Contulakin-G of Conus geographus (Geography cone) (Nubecula geographus)
Protein: Q9XYR5 - Contulakin-G - Conus geographus (Geography cone) (Nubecula geographus) - 1 TMS - Secreted